Pathway figure: Study of Baicalin toward COVID-19 Treatment: In silico Target Analysis and in vitro Inhibitory Effects on SARS-CoV-2 Proteases
Paper: Study of Baicalin toward COVID-19 Treatment: In silico Target Analysis and in vitro Inhibitory Effects on SARS-CoV-2 Proteases. Chingju Lin, et al. Biomed Hub. 2021 Sep-Dec;6(3):122-137. PMC8647113, F11
Candidate Homo sapiens genes, from OCR of the figure and alias matching: SHE, GRB2, ITK, PREX1, DOCK2, CDC42, BAD, TAM, RHOD

Caption: Targets of baicalin (annotated with green color) in the pathway “Chemokine signaling pathway − Homo sapiens (human).” KEGG pathway ID: hsa04062. KEGG copyright permission ID: 210346.
